Pathway figure: Regulation of ENaC and NCC by Nedd4-2
Paper: Nedd4-2 and the Regulation of Epithelial Sodium Transport. Daniela Rotin, et al. Front Physiol. 2012;3:212. PMC3380336, F1
Candidate Homo sapiens genes, from OCR of the figure and alias matching: WNK4, STK39, OSR1, NEDD4L

Caption: Regulation of ENaC and NCC by Nedd4-2. (A) Under resting conditions, Nedd4-2 inhibits ENaC and NCC, as does WNK4, ensuring no excess Na+ (and fluid) reabsorption takes place, especially in the kidney. An alternative model suggests that WNK4 activates NCC to a low degree by activating the kinases SPAK and OSR1, which then phosphorylate (P) NCC. WNK4 also inhibits the K+ channel ROMK, to restrain K+ excretion. (B) In Liddle syndrome, PY motif mutations in ENaC prevent Nedd4-2 from properly binding and suppressing ENaC, thus leading to increased ENaC abundance/function and excessive Na+ (and fluid) reabsorption in the kidney, causing hypertension. (C) Removal of Nedd4-2 in lung epithelia by gene knockout in mice leads to cystic fibrosis – like lung disease due to excessive abundance/function of ENaC. (D) Aldosterone (or Angiotensin II, AngII?) stimulation of Sgk1 leads to Sgk1-mediated phosphorylation of Nedd4-2 on two sites, thus preventing Nedd4-2 from suppressing NCC and ENaC. This results in increased abundance/function of these Na+ absorbing proteins. In addition, phosphorylation of WNK4 by Sgk1 interferes with the ability of WNK4 to inhibit ENaC. Collectively, this leads to aldosterone-mediated increased in Na+ and fluid reabsorption in the kidney, hence to elevated blood pressure. (E) In PHAII, WNK4 mutants either divert NCC to the recycling pathway instead of lysosomal degradation, and/or enhance phosphorylation (and activation) of SPAK/OSR1 and hence of NCC. Both of these effects, coupled with loss of inhibition of ENaC by WNK4, lead to increased Na+ reabsorption (and paracellular Cl− permeability) in the kidney, and hence to increased fluid absorption and hypertension. Mutant WNK4 also strongly suppresses ROMK, preventing K+ excretion and causing hyperkalemia. (F) Knockout of Nedd4-2 in the distal nephron leads to increased abundance and activation of NCC (and ENaC), causing hypertension and possibly mimicking features of PHAII.
